Pathway figure: Apoptosis signaling pathway and the predicted gene targets of miR-410 (IL1R, XIAP, NTRK1, PPP3CA, PRKACB3) and miR-19a (IL1R1, PIK3R3, MAP3K14, PRKACB3), which are involved in cytokine–cytokine receptor interaction
Paper: The Role of Deregulated MicroRNAs in Age-Related Macular Degeneration Pathology. Hanan ElShelmani, et al. Transl Vis Sci Technol. 2021 Feb;10(2):12. PMC7881277, F3
Text mining of the figure suggests these Homo sapiens genes: XIAP, FAS, TRADD, FADD, BID, ENDOG, MYD88, BAD, ATM, BAX

Caption: Apoptosis signaling pathway and the predicted gene targets of miR-410 (IL1R, XIAP, NTRK1, PPP3CA, PRKACB3) and miR-19a (IL1R1, PIK3R3, MAP3K14, PRKACB3), which are involved in cytokine–cytokine receptor interaction. Core image from KEGG.
